A human signalling or metabolic network element (an asterisk marks a variant)

## Definition
SgG1 -> (CXCL9,CXCL10,CXCL11,CXCL13)

## Steps
1) SgG1 (gG) activates (CXCL9,CXCL10,CXCL11,CXCL13).

## Perturbants
* K23382 (SgG1)  gG; Simplexvirus envelope glycoprotein G

## Genes
* CXCL9; C-X-C motif chemokine ligand 9 (GeneID 4283)
* CXCL10; C-X-C motif chemokine ligand 10 (GeneID 3627)
* CXCL11; C-X-C motif chemokine ligand 11 (GeneID 6373)
* CXCL13; C-X-C motif chemokine ligand 13 (GeneID 10563)

Name of this network: HSV1 SgG1 to CXCR signaling
KEGG network element N01244, Homo sapiens
Type: Pathogen

## Network maps
* Cytokine-cytokine receptor interaction (viruses) (nt06150)

## Pathways
* Viral protein interaction with cytokine and cytokine receptor (hsa04061)

## Diseases
* Herpes simplex virus infection (H00365)

## References
* Viejo-Borbolla A et al. Enhancement of chemokine function as an immunomodulatory strategy employed by human herpesviruses. PLoS Pathog 8:e1002497 (2012) doi:10.1371/journal.ppat.1002497
